MNXR202211: reaction in the MetaNetX namespace

Reaction: 9-hydroxy-octadecanoate + 1-hexadecanoyl-2,3-di-(9Z)-octadecenoyl-sn-glycerol = 9-(9Z-octadecenoyloxy)-octadecanoate + 1-hexadecanoyl-3-(9Z)-octadecenoyl-sn-glycerol
Mass and charge balanced.
Compounds:
- 9-hydroxy-octadecanoate (MNXM104659; chebi:136286), C18H35O3, charge -1, SMILES CCCCCCCCCC(O)CCCCCCCC(=O)[O-]
- 1-hexadecanoyl-2,3-di-(9Z)-octadecenoyl-sn-glycerol (MNXM728553; chebi:75847), C55H102O6, charge 0, SMILES CCCCCCCC/C=C\CCCCCCCC(=O)OC[C@@H](COC(=O)CCCCCCCCCCCCCCC)OC(=O)CCCCCCC/C=C\CCCCCCCC
- 9-(9Z-octadecenoyloxy)-octadecanoate (MNXM163230; chebi:136282), C36H67O4, charge -1, SMILES CCCCCCCC/C=C\CCCCCCCC(=O)OC(CCCCCCCCC)CCCCCCCC(=O)[O-]
- 1-hexadecanoyl-3-(9Z)-octadecenoyl-sn-glycerol (MNXM727496; chebi:75868), C37H70O5, charge 0, SMILES CCCCCCCC/C=C\CCCCCCCC(=O)OC[C@H](O)COC(=O)CCCCCCCCCCCCCCC

The same reaction in each source database:
- Rhea 75035: 1-hexadecanoyl-2,3-di-(9Z)-octadecenoyl-sn-glycerol + 9-hydroxy-octadecanoate = 1-hexadecanoyl-3-(9Z)-octadecenoyl-sn-glycerol + 9-(9Z-octadecenoyloxy)-octadecanoate
